# DNA-3-methyladenine glycosylase 1 (tag, b3549, UniProt P05100)

Organism: Escherichia coli K-12 MG1655
EC: 3.2.2.20
General function: base-excision repair
Specific function: Hydrolysis of the deoxyribose N-glycosidic bond to excise 3-methyladenine from the damaged DNA polymer formed by alkylation lesions.

## Gene Ontology
Function: base-excision repair; DNA-3-methyladenine glycosylase activity; metal ion binding